Olfr119 (MGI:MGI:2177502)
GO-CAM causal activity model. Organism: Mus musculus.

Annotated activities:
- Or10al3 acts causally upstream of or within sensory perception of smell [PMID 14611657]
- Or10al3 acts causally upstream of or within G protein-coupled receptor signaling pathway [PMID 14611657]
- Or10al3 has olfactory receptor activity [PMID 14611657]
Other statements:
- Or10al3 (located in membrane) [PMID 14611657]